A KEGG ortholog group

Pathways
* Basal transcription factors (map03022)

Functional classification
* KEGG Orthology (KO) > Brite Hierarchies > Protein families: genetic information processing > Transcription machinery
* KEGG Orthology (KO) > Brite Hierarchies > Protein families: genetic information processing > Chromosome and associated proteins
* Transcription machinery > Eukaryotic type > RNA polymerase II system > Basal transcription factors > TFIID
* Transcription machinery > Eukaryotic type > RNA polymerase II system > Coactivators > SAGA/TFTC/STAGA complex
* Chromosome and associated proteins > Eukaryotic type > Histone modification proteins > HAT complexes > PCAF complex
* Chromosome and associated proteins > Eukaryotic type > Histone modification proteins > HAT complexes > STAGA complex
* Chromosome and associated proteins > Eukaryotic type > Histone modification proteins > HAT complexes > TFTC complex
* Chromosome and associated proteins > Eukaryotic type > Histone modification proteins > HAT complexes > SAGA complex
* Chromosome and associated proteins > Eukaryotic type > Histone modification proteins > HAT complexes > SLIK complex

Name of this ortholog: transcription initiation factor TFIID subunit 10
KEGG ortholog K03134
Symbol: TAF10

Genes in model organisms
* Homo sapiens (human): TAF10
* Mus musculus (house mouse): Taf10
* Drosophila melanogaster (fruit fly): Taf10, Taf10b
* Caenorhabditis elegans (nematode): taf-10
* Saccharomyces cerevisiae (budding yeast): TAF10
* Arabidopsis thaliana (thale cress): TAFII15
* Rattus norvegicus (rat): Taf10
* Danio rerio (zebrafish): taf10
* Schizosaccharomyces pombe (fission yeast): taf10
* Oryza sativa japonica (Japanese rice): 4347127

Cross-references
* GO: 0016251

References
* Sanders SL et al. Molecular characterization of Saccharomyces cerevisiae TFIID. Mol Cell Biol 22:6000-13 (2002) doi:10.1128/MCB.22.16.6000-6013.2002
* Metzger D et al. Mammalian TAF(II)30 is required for cell cycle progression and specific cellular differentiation programmes. EMBO J 18:4823-34 (1999) doi:10.1093/emboj/18.17.4823
